Organism: Drosophila melanogaster

Components:
1. mof (Histone acetyltransferase MOF, UniProt O02193)
2. mle (Dosage compensation regulator mle, UniProt P24785)
3. msl-2 (E3 ubiquitin-protein ligase msl-2, UniProt P50534)
4. msl-1 (Protein male-specific lethal-1, UniProt P50535)
5. msl-3 (Protein male-specific lethal-3, UniProt P50536)
6. RNA URS000007F891_7227
7. RNA URS00003DAD4B_7227

EC: 3.6.4.13, 2.3.1.48
Rhea reactions: RHEA:21992, RHEA:13065
Evidence: biological system reconstruction evidence based on inference from background scientific knowledge used in manual assertion (ECO:0005547)
References: PMID 34943924, PMID 25934013

Complex: Male specific lethal complex
Complex Portal accession: CPX-2340
Also called: Dosage Compensation Complex; MSL complex

Site-specific histone acetylation complex required for dosage compensation, increasing the transcription of genes on the single X chromosome in Drosophila males to equal that of both X chromosomes in females. The complex acetylates histone 4 on lysine 16 which hyperactivates genes on the X chromosome.

Properties: Expression of the male-limited component MSL2 during early development triggers complex assembly localized on the male X chromosome. msl-1 dimerizes and serves as a scaffold with binding sites for msl-2, mof, and msl-3. msl-3 contains a chromodomain that binds the co-transcriptional H3K36me3 mark and is necessary for enrichment of the MSL complex within the body of active genes. mle may unwind double-stranded DNA in a 3' to 5' direction

Gene Ontology: MSL complex (GO:0072487); dosage compensation by hyperactivation of X chromosome (GO:0009047); 3'-5' DNA helicase activity (GO:0043138); histone acetyltransferase activity (H4-K16 specific) (GO:0046972); nuclear chromosome (GO:0000228)